# SLC27A2 (Long-chain fatty acid transport protein 2, O14975, 2), Homo sapiens

Lipid metabolism enzyme curated in SwissLipids (SLP:000000431). Curated reactions: 1.

- Fatty acids <= Fatty acids [RHEA:38881]